LexA regulon
Magnetospirillum magnetotacticum MS-1, RegPrecise 3

Biological process: SOS response
Effector: DNA damage
Regulator family: LexA
Regulator locus tag: Magn03009696, Magn03000374
Regulog: LexA - Rhodospirillales
Regulator type: Transcription factor
Regulation mode: repressor
Size: 6 genes in 6 operons
Method: comparative genomics reconstruction; positions are relative to the first gene's start codon

Regulated operons:
Operon recA
  Site: GTTCTCCTCTCGTTC at -98 (score 4.7)
  recA (Magn03011075): Recombinase A
Operon rmuC
  Site: GTTCCCGTAATGTTC at -26 (score 5)
  rmuC (Magn03010153): DNA recombination protein RmuC
Operon yoaA
  Site: GTGCACCAATCGTTC at -54 (score 3.9)
  yoaA (Magn03008981): DinG family ATP-dependent helicase
Operon lexA
  Sites: AAACAAAACGGAATC at -120 (score -0.6); GTTTGTTCTTTGTTC at -48 (score 4.6)
  lexA (Magn03009696): SOS-response repressor and protease LexA (EC 3.4.21.88)
Operon dinB
  Site: GAACATATGGTGATC at -95 (score 2.3)
  dinB (Magn03009220): DNA polymerase IV (EC 2.7.7.7)
Operon dnaB
  Site: GTTCTCAATCCGTTC at -254 (score 4.7)
  dnaB (Magn03007150): Replicative DNA helicase (EC 3.6.1.-)
